precorrin-6A synthase
KEGG ortholog K02228
Symbol: cobF
EC: 2.1.1.152

[Reactions catalysed]
- Precorrin 6X + Acetate + S-Adenosyl-L-homocysteine <=> Precorrin 5 + S-Adenosyl-L-methionine + H2O (R05219)

[Pathways]
- Porphyrin metabolism (map00860)
- Metabolic pathways (map01100)
- Biosynthesis of cofactors (map01240)

[Modules]
- Cobalamin biosynthesis, aerobic, uroporphyrinogen III => precorrin 2 => cobyrinate a,c-diamide (M00925)

[Functional classification]
- Enzymes > 2. Transferases > 2.1  Transferring one-carbon groups > 2.1.1  Methyltransferases > 2.1.1.152  precorrin-6A synthase (deacetylating)

[Cross-references]
- COG: COG2243
- GO: 0043819
